MNXR101380: Mannosidase II, endoplasmic reticulum (g1m6masnB1-producing)

Reaction: D-mannose (MNXM1364107) + Glucosyl-(alpha-D-mannosyl)6-beta-D-mannosyl-diacetylchitobiosyl-L-asparagine (protein) (MNXM7383) = Glucosyl-(alpha-D-mannosyl)7-beta-D-mannosyl-diacetylchitobiosyl-L-asparagine, isoform B (protein) (MNXM7384) + H2O (WATER)
Not balanced or not checked.
Compounds:
- D-mannose (MNXM1364107; chebi:4208), C6H12O6, charge 0, SMILES OC[C@H]1OC(O)[C@@H](O)[C@@H](O)[C@@H]1O
- Glucosyl-(alpha-D-mannosyl)6-beta-D-mannosyl-diacetylchitobiosyl-L-asparagine (protein) (MNXM7383; biggM:g1m6masnB1)
- Glucosyl-(alpha-D-mannosyl)7-beta-D-mannosyl-diacetylchitobiosyl-L-asparagine, isoform B (protein) (MNXM7384; biggM:g1m7masnB)
- H2O (WATER; mnx:WATER), H2O, charge 0, SMILES [H]O[H]

The same reaction in each source database:
- BiGG MAN2_6B1er (Mannosidase II, endoplasmic reticulum (g1m6masnB1-producing)): Glucosyl-(alpha-D-mannosyl)6-beta-D-mannosyl-diacetylchitobiosyl-L-asparagine (protein) + D-Mannose = H2O H2O + Glucosyl-(alpha-D-mannosyl)7-beta-D-mannosyl-diacetylchitobiosyl-L-asparagine, isoform B (protein)
